Isoflurane
Oryctolagus cuniculus, Comparative Toxicogenomics Database, MeSH D007530

Isoflurane results in increased activity of protein:
- NOS3 (PMID 15983459)
